tRNA(Asn) (cpd11908) in ModelSEED biochemistry

formula C10H12N5O3R, charge 0, mass 251.0

KEGG C01637; BiGG trnaasn

Formed in:
- 4.2 ATP + 0.05 L-Lysyl-tRNA + 0.13 L-Alanyl-tRNA + 0.07 L-Leucyl-tRNA + 0.03 L-Arginyl-tRNA + 0.04 Gln-tRNA(Gln) + 0.2 Glycyl-tRNA(Gly) + 0.02 L-Methionyl-tRNA + 0.04 L-Seryl-tRNA(Ser) + 0.08 L-Valyl-tRNA(Val) + 0.04 L-Prolyl-tRNA(Pro) + 0.02 L-Tyrosyl-tRNA(Tyr) + 0.04 L-Aspartyl-tRNA(Asp) + 0.04 L-Glutamyl-tRNA-Glu + 0.01 L-Histidyl-tRNA(His) + 0.05 L-Threonyl-tRNA(Thr) + 0.02 L-Cysteinyl-tRNA(Cys) + 0.05 L-Isoleucyl-tRNA(Ile) + 0.04 Asn-tRNA(Asn) + 0.02 L-Phenylalanyl-tRNA(Phe) + 0.01 L-Tryptophanyl-tRNA(Trp) <=> 4.2 ADP + 4.2 Phosphate + 0.0988 Protein + 0.02 tRNA(Tyr) + 0.13 tRNA(Ala) + 0.03 tRNA(Arg) + 0.04 tRNA(Asn) + 0.04 tRNA(Asp) + 0.02 tRNA(Cys) + 0.04 tRNA(Gln) + 0.04 tRNA-Glu + 0.2 tRNA(Gly) + 0.01 tRNA(His) + 0.05 tRNA(Ile) + 0.07 tRNA(Leu) + 0.05 tRNA(Lys) + 0.02 tRNA(Met) + 0.02 tRNA(Phe) + 0.04 tRNA(Pro) + 0.04 tRNA(Ser) + 0.05 tRNA(Thr) + 0.01 tRNA(Trp) + 0.08 tRNA(Val) (rxn12192)
- 19974 H2O + 19944 GTP + 1083 L-Alanyl-tRNA + 777 L-Leucyl-tRNA + 449 L-Arginyl-tRNA + 524 Gln-tRNA(Gln) + 934 Glycyl-tRNA(Gly) + 257 L-Methionyl-tRNA + 598 L-Seryl-tRNA(Ser) + 596 L-Valyl-tRNA(Val) + 436 L-Prolyl-tRNA(Pro) + 253 L-Tyrosyl-tRNA(Tyr) + 660 L-Aspartyl-tRNA(Asp) + 612 L-Glutamyl-tRNA-Glu + 177 L-Histidyl-tRNA(His) + 566 L-Threonyl-tRNA(Thr) + 107 L-Cysteinyl-tRNA(Cys) + 506 L-Isoleucyl-tRNA(Ile) + 507 Asn-tRNA(Asn) + 330 L-Phenylalanyl-tRNA(Phe) + 125 L-Tryptophanyl-tRNA(Trp) + 505 L-Lysine-tRNA (Lys) <=> 19944 Phosphate + 19944 GDP + 28346 H+ + 253 tRNA(Tyr) + 1083 tRNA(Ala) + 449 tRNA(Arg) + 507 tRNA(Asn) + 660 tRNA(Asp) + 107 tRNA(Cys) + 524 tRNA(Gln) + 612 tRNA-Glu + 934 tRNA(Gly) + 177 tRNA(His) + 506 tRNA(Ile) + 777 tRNA(Leu) + 505 tRNA(Lys) + 257 tRNA(Met) + 330 tRNA(Phe) + 436 tRNA(Pro) + 598 tRNA(Ser) + 566 tRNA(Thr) + 125 tRNA(Trp) + 596 tRNA(Val) + protein for shewanella MR-1 (aerobic growth) (rxn13742)
- Asp-tRNA(Asn) <=> tRNA(Asn) + L-Aspartate_biomass (rxn31115)
- Asn-tRNA(Asn) <=> tRNA(Asn) + L-Asparagine_biomass (rxn31132)
- Asn-tRNA(Asn) <=> tRNA(Asn) + C00152_biomass (rxn31625)
- Asp-tRNA(Asn) <=> tRNA(Asn) + C00049_biomass (rxn31644)
Consumed in:
- ATP + L-Aspartate + tRNA(Asn) <=> PPi + AMP + Asp-tRNA(Asn) (rxn06433, EC 6.1.1.23)
- ATP + L-Asparagine + tRNA(Asn) <=> PPi + AMP + H+ + Asn-tRNA(Asn) (rxn06434, EC 6.1.1.22)
- ATP + L-Asparagine + tRNA(Asn) <=> PPi + AMP + L-asparaginyl-tRNA(asn) (rxn11114)